Reaction: ATP + L-Homoserine ethyl ester <-> ADP + O-Phospho-L-homoserine ethyl ester (SABIO-RK)

Escherichia coli: homoserine kinase (EC 2.7.1.39), thrB (P00547). Source: Substrate specificity and identification of functional groups of homoserine kinase from Escherichia coli (PMID 8973190).
  - L-Homoserine ethyl ester + ATP => ADP + O-Phospho-L-homoserine ethyl ester; rate law Michaelis-Menten; recombinant; 30 °C; kcat 13.6 ± 0.8 s^-1, kcat/Km(L-Homoserine ethyl ester) 7200 ± 1700 M^-1 s^-1, Km(L-Homoserine ethyl ester) 0.0019 ± 0.0005 M, concentration(ATP) 0.002 M
  - L-Homoserine ethyl ester + ATP => ADP + O-Phospho-L-homoserine ethyl ester
  - ATP + L-Homoserine ethyl ester => O-Phospho-L-homoserine ethyl ester + ADP